1-O-alkyl-2-acyl-sn-glycero-3-phospho-L-serine

SwissLipids class SLM:000043447.
Abbreviation: PS(O-)
Synonyms: Phosphatidylserine (O-)
Parent class: 1-O-alkyl-2-acyl-glycero-3-phospho-L-serine
Formula: C7H11NO9PR2
SMILES: [NH3+][C@@H](COP([O-])(=O)OC[C@@H](CO[*])OC([*])=O)C([O-])=O
ChEBI: CHEBI:65220
Lipid structures in the class: 1512